Organism: Escherichia coli
Category: Metabolite Pathway / Metabolic

## Summary
Adenosine is first incorporated into the cytosol through either a nupG or a nupC transporter. Once in the cytosol, adenosine is degraded into adenine by reacting with a water and a adenosine nucleosidase, releasing a D-ribofuranose and a adenine. The adenine then reacts with a PRPP through a adenine phosphoribosyltransferase resulting in the release of a pyrophosphate and an AMP . The AMP in turn reacts with a water molecule through a AMP nucleosidase resulting in the release of a D-ribofuranose 5-phosphate and a adenine.

## Steps
1. Transport: Hydrogen Ion [Periplasmic Space] + Adenosine [Periplasmic Space] => Hydrogen Ion [Cytosol] + Adenosine [Cytosol]; transporter: Nucleoside permease nupG (nupG)
2. Transport: Hydrogen Ion [Periplasmic Space] + Adenosine [Periplasmic Space] => Hydrogen Ion [Cytosol] + Adenosine [Cytosol]; transporter: Nucleoside permease nupC (nupC)
3. Water + Adenosine => β-D-ribofuranose + Adenine; enzyme: riboflavin synthase (ribC)
4. Adenine + Phosphoribosyl pyrophosphate => Adenosine monophosphate + Pyrophosphate; enzyme: adenine phosphoribosyltransferase (apt); EC 2.4.2.7
5. Water + Adenosine monophosphate => Adenine + D-Ribose 5-phosphate; enzyme: AMP nucleosidase (amn); EC 3.2.2.4

## Proteins
Adenine phosphoribosyltransferase (apt, P69503); AMP nucleosidase (amn, P0AE12); riboflavin synthase (ribC, P0AFU8); Nucleoside permease nupG (nupG, P0AFF4); Nucleoside permease nupC (nupC, P0AFF2)

## Metabolites
Adenine; Adenosine; Adenosine monophosphate; D-Ribose 5-phosphate; Hydrogen Ion; Phosphoribosyl pyrophosphate; Pyrophosphate; Water; β-D-ribofuranose

## References
PMID 11027694, PMID 10986234, PMID 7000783, PMID 2690948, PMID 8022285, PMID 9205837, PMID 9278503, PMID 3311747, PMID 16738553, PMID 12927541, PMID 9022701, PMID 9023191, PMID 3527873, PMID 18029299

Pathway: Adenine and Adenosine Salvage III (SMP0002084, PW002072)